INTS3 (integrator complex subunit 3)
Signalling relations curated in SPIKE. Organism: Homo sapiens.

Member of: IMS1 complex. (complex); SSBP2-INTS3-C90ORF80 (complex); SSBP1-INTS3-SSBIP1 (complex)
Interacts with: NABP2 [PMID 19605351]; NABP1 [PMID 19605351]; SSBP1 (IP) [PMID 19759019]